Pathway figure: “Jing-Ning Granules” Can Alleviate Attention Deficit Hyperactivity Disorder in Rats by Modulating Dopaminergic D2/D1-Like Receptor-Mediated Signaling Pathways
Paper: “Jing-Ning Granules” Can Alleviate Attention Deficit Hyperactivity Disorder in Rats by Modulating Dopaminergic D2/D1-Like Receptor-Mediated Signaling Pathways. Jie Ding, et al. Evid Based Complement Alternat Med. 2022;2022:9139841. PMC9635972, F1
Text mining of the figure suggests these Mus musculus genes: Th, gs, Gs, da, ac

Caption: A schematic plot of DA transport in the extracellular and intracellular pathways. ① DA is released to the synaptic cleft by vesicular exocytosis, acting on DA receptors on the postsynaptic membrane. DA is then reuptaken by dopamine transporters (DAT) back into neurons, partly reabsorbed, and utilized and partly inactivated by inactivating enzymes (MAO). ② DA in the synaptic cleft acts on D1-like and D2-like receptors, which exert different physiological functions. The Dl-like receptors are coupled to Gs/olf proteins that activate the cAMP/PKA pathway, whereas the D2-like receptors are coupled to Gi/o proteins that inhibit AC activity and eventually lead to reduced PKA levels; similar effects are observed on the Ca2+/CAM/CAMKII pathway.
